# PYGL
Type: protein
Organism: Homo sapiens
Identifier: P06737
Protein name: Glycogen phosphorylase, liver form

Targets:
PYGL up-regulates the quantity of alpha-D-glucose 1-phosphate(2-) (small molecule) by chemical modification. PMID 3346228
PYGL down-regulates the quantity of glycogen (small molecule) by chemical modification. PMID 3346228